Samalizumab (USAN/INN)
KEGG drug D09961

Properties:
* Formula: C6542H10086N1702O2102S46
* Exact mass: 147594.1810
* Mol weight: 147685.29
* Type: Peptide Monoclonal antibody
* Sequence: (Heavy chain) QVQLQQSGSE LKKPGASVKI SCKASGYSFT DYIILWVRQN PGKGLEWIGH IDPYYGSSNY NLKFKGRVTI TADQSTTTAY MELSSLRSED TAVYYCGRSK RDYFDYWGQG TTLTVSSAST KGPSVFPLAP CSRSTSESTA ALGCLVKDYF PEPVTVSWNS GALTSGVHTF PAVLQSSGLY SLSSVVTVPS SNFGTQTYTC NVDHKPSNTK VDKTVERKCC VECPPCPAPP VAGPSVFLFP PKPKDTLMIS RTPEVTCVVV DVSQEDPEVQ FNWYVDGVEV HNAKTKPREE QFNSTYRVVS VLTVLHQDWL NGKEYKCKVS NKGLPSSIEK TISKAKGQPR EPQVYTLPPS QEEMTKNQVS LTCLVKGFYP SDIAVEWESN GQPENNYKTT PPVLDSDGSF FLYSRLTVDK SRWQEGNVFS CSVMHEALHN HYTQKSLSLS LG (Light chain) DIQMTQSPSS LSASIGDRVT ITCKASQDIN SYLSWFQQKP GKAPKLLIYR ANRLVDGVPS RFSGSGSGTD YTLTISSLQP EDFAVYYCLQ YDEFPYTFGG GTKLEIKRTV AAPSVFIFPP SDEQLKSGTA SVVCLLNNFY PREAKVQWKV DNALQSGNSQ ESVTEQDSKD STYSLSSTLT LSKADYEKHK VYACEVTHQG LSSPVTKSFN RGEC (Disulfide bridge: H22-H96, H144-H200, H257-H317, H363-H421, H219-H'219, H220-H'220, H223-H'223, H226-H'226, L23-L88, L134-L194, H131-L214)

Efficacy:
* Antineoplastic, Anti-CD200 antibody

Targets:
* CD200

Classification:
* Target-based classification of drugs > Cell surface molecules and ligands > Other cell surface molecules > CD molecules > CD200

Cross-references:
* PubChem: 124490632
